CEACAM7 (Homo sapiens): relations recorded in Comparative Toxicogenomics Database

CEACAM7 is affected by 17beta-estradiol [PMID 31614463]; all-trans-retinoic acid [PMID 23830798]; benzo[a]pyrene [PMID 27901495]; ethylparaben [PMID 37690743]; malathion [PMID 37047231]; nickel atom [PMID 24768652, 25583101]; silicon dioxide [PMID 25895662]; sodium arsenite [PMID 34032870]; zoledronic acid [PMID 24714768].